Vehicle Emissions (part 9 of 15)
Homo sapiens, Comparative Toxicogenomics Database, MeSH D001335

- [Vehicle Emissions results in increased abundance of Particulate Matter] which results in decreased expression of NDUFA5 mRNA (PMID 36877189)
- [Vehicle Emissions results in increased abundance of Particulate Matter] which results in increased expression of NDUFB8 protein (PMID 37832483)
- [Vehicle Emissions results in increased abundance of Particulate Matter] which results in increased expression of NDUFC1 mRNA (PMID 36877189)
- [Vehicle Emissions results in increased abundance of Particulate Matter] which affects the expression of NECAP1 mRNA (PMID 36877189)
- [Vehicle Emissions results in increased abundance of Particulate Matter] which results in increased expression of NEDD4L mRNA (PMID 36877189)
- [Vehicle Emissions results in increased abundance of Particulate Matter] which results in decreased expression of NEDD9 mRNA (PMID 36877189)
- [Vehicle Emissions results in increased abundance of Particulate Matter] which results in decreased expression of NEK6 mRNA (PMID 36877189)
- [Vehicle Emissions results in increased abundance of Particulate Matter] which results in increased expression of NEURL4 mRNA (PMID 36877189)
- [Vehicle Emissions results in increased abundance of Particulate Matter] which results in increased expression of NFAT5 mRNA (PMID 36877189)
- [Allergens co-treated with Vehicle Emissions] results in increased expression of NFATC2 mRNA (PMID 27283384)
- [Vehicle Emissions results in increased abundance of Particulate Matter] which results in decreased expression of NFATC3 mRNA (PMID 36877189)
- [Vehicle Emissions results in increased abundance of Particulate Matter] which results in increased expression of NFATC4 mRNA (PMID 36877189)
- [Vehicle Emissions results in increased abundance of Particulate Matter] which results in decreased expression of NFE2L1 mRNA (PMID 36877189)
- EM703 inhibits the reaction [Vehicle Emissions results in increased activity of NFE2L2 protein] (PMID 23291319)
- Erythromycin inhibits the reaction [Vehicle Emissions results in increased activity of NFE2L2 protein] (PMID 23291319)
- NFE2L2 protein affects the reaction [Vehicle Emissions results in increased expression of SQSTM1 mRNA] (PMID 32111854)
- Vehicle Emissions inhibits the reaction [[Oxygen co-treated with Glucose] inhibits the reaction [[Oxygen deficiency co-treated with Glucose deficiency] results in decreased expression of NFE2L2 protein]] (PMID 28400208)
- [Vehicle Emissions results in increased abundance of Particulate Matter] which results in increased stability of and results in increased activity of NFE2L2 protein (PMID 32525552)
- 2-methyl-2H-pyrazole-3-carboxylic acid (2-methyl-4-o-tolylazophenyl)amide inhibits the reaction [Vehicle Emissions results in decreased expression of NFIL3 mRNA] (PMID 28655636)
- [Allergens co-treated with Vehicle Emissions] results in decreased expression of NFIL3 mRNA (PMID 27283384)
- oxidized-L-alpha-1-palmitoyl-2-arachidonoyl-sn-glycero-3-phosphorylcholine promotes the reaction [Vehicle Emissions affects the expression of NFIL3 mRNA] (PMID 17655762)
- Vehicle Emissions promotes the reaction [oxidized-L-alpha-1-palmitoyl-2-arachidonoyl-sn-glycero-3-phosphorylcholine affects the expression of NFIL3 mRNA] (PMID 17655762)
- 3-(4-methylphenylsulfonyl)-2-propenenitrile inhibits the reaction [Vehicle Emissions results in increased expression of NFKB1 protein] (PMID 27295300)
- [Allergens co-treated with Vehicle Emissions] results in decreased expression of NFKB1 mRNA (PMID 27283384)
- oxidized-L-alpha-1-palmitoyl-2-arachidonoyl-sn-glycero-3-phosphorylcholine promotes the reaction [Vehicle Emissions affects the expression of NFKB1 mRNA] (PMID 17655762)
- Vehicle Emissions analog inhibits the reaction [Lipopolysaccharides promotes the reaction [NFKB1 protein binds to RELA protein]] (PMID 16890772)
- Vehicle Emissions promotes the reaction [oxidized-L-alpha-1-palmitoyl-2-arachidonoyl-sn-glycero-3-phosphorylcholine affects the expression of NFKB1 mRNA] (PMID 17655762)
- [Vehicle Emissions results in increased abundance of Particulate Matter] which results in increased expression of NFKB1 mRNA (PMID 29716632)
- Vehicle Emissions results in increased localization of and results in increased activity of NFKB1 protein (PMID 11306435)
- Vehicle Emissions analog inhibits the reaction [Lipopolysaccharides results in increased degradation of NFKBIA protein] (PMID 16890772)
- Vehicle Emissions analog inhibits the reaction [Lipopolysaccharides results in increased degradation of NFKBIB protein] (PMID 16890772)
- [Allergens co-treated with Vehicle Emissions] results in decreased expression of NFKBIZ mRNA (PMID 27283384)
- oxidized-L-alpha-1-palmitoyl-2-arachidonoyl-sn-glycero-3-phosphorylcholine promotes the reaction [Vehicle Emissions affects the expression of NFKBIZ mRNA] (PMID 17655762)
- Vehicle Emissions promotes the reaction [oxidized-L-alpha-1-palmitoyl-2-arachidonoyl-sn-glycero-3-phosphorylcholine affects the expression of NFKBIZ mRNA] (PMID 17655762)
- [Vehicle Emissions results in increased abundance of Particulate Matter] which results in decreased expression of NFYC mRNA (PMID 36877189)
- [Vehicle Emissions results in increased abundance of Particulate Matter] which results in increased expression of NHERF2 mRNA (PMID 36877189)
- [Vehicle Emissions results in increased abundance of Particulate Matter] which results in increased expression of NIN mRNA (PMID 36877189)
- [Vehicle Emissions results in increased abundance of Particulate Matter] which results in decreased expression of NLN mRNA (PMID 36877189)
- [Vehicle Emissions results in increased abundance of Particulate Matter] which results in decreased expression of NLRC5 mRNA (PMID 36877189)
- [Vehicle Emissions results in increased abundance of Particulate Matter] which results in increased expression of NLRP1 mRNA (PMID 36877189)
- 2-methyl-2H-pyrazole-3-carboxylic acid (2-methyl-4-o-tolylazophenyl)amide inhibits the reaction [Vehicle Emissions results in increased expression of NLRP2 mRNA] (PMID 28655636)
- [Vehicle Emissions results in increased abundance of Particulate Matter] which results in decreased expression of NLRP2 mRNA (PMID 36877189)
- [Vehicle Emissions results in increased abundance of Particulate Matter] which affects the expression of NLRP3 mRNA (PMID 29692198)
- [Vehicle Emissions results in increased abundance of Particulate Matter] which results in decreased expression of NOL3 mRNA (PMID 36877189)
- [Vehicle Emissions results in increased abundance of Particulate Matter] which results in increased expression of NOLC1 mRNA (PMID 36877189)
- [Vehicle Emissions results in increased abundance of Particulate Matter] which results in increased expression of NOMO3 mRNA (PMID 36877189)
- [Vehicle Emissions results in increased abundance of Particulate Matter] which results in decreased expression of NOP2 mRNA (PMID 36877189)
- [Vehicle Emissions results in increased abundance of Air Pollutants] inhibits the reaction [NOS2 promoter polymorphism affects the abundance of Nitric Oxide] (PMID 26714306)
- [[Vehicle Emissions results in increased abundance of Air Pollutants] which results in increased abundance of Soot] which results in decreased methylation of NOS3 promoter (PMID 33573660)
- [Vehicle Emissions results in increased abundance of Particulate Matter] which results in decreased expression of NOTCH2NLC mRNA (PMID 36877189)
- Acetylcysteine inhibits the reaction [Vehicle Emissions results in increased expression of NOX4 mRNA] (PMID 24224404)
- Acetylcysteine inhibits the reaction [Vehicle Emissions results in increased expression of NOX4 protein] (PMID 24224404)
- caffeic acid phenethyl ester inhibits the reaction [Vehicle Emissions results in increased expression of NOX4 mRNA] (PMID 24224404)
- caffeic acid phenethyl ester inhibits the reaction [Vehicle Emissions results in increased expression of NOX4 protein] (PMID 24224404)
- Vehicle Emissions results in increased expression of and results in increased activity of NOX4 protein (PMID 17449795)
- 2-methyl-2H-pyrazole-3-carboxylic acid (2-methyl-4-o-tolylazophenyl)amide inhibits the reaction [Vehicle Emissions results in decreased expression of NOXO1 mRNA] (PMID 28655636)
- 2-methyl-2H-pyrazole-3-carboxylic acid (2-methyl-4-o-tolylazophenyl)amide inhibits the reaction [Vehicle Emissions results in increased expression of NPEPL1 mRNA] (PMID 28655636)
- [[Vehicle Emissions results in increased abundance of Particulate Matter] which co-treated with Allergens] results in decreased expression of NPIPA3 mRNA (PMID 38851342)
- [Vehicle Emissions results in increased abundance of Particulate Matter] which results in increased expression of NPIPA7 mRNA (PMID 36877189)
- [Vehicle Emissions results in increased abundance of Particulate Matter] which results in decreased expression of NPIPA9 mRNA (PMID 36877189)
- Acetylcysteine inhibits the reaction [Vehicle Emissions analog results in increased expression of NQO1 mRNA] (PMID 16920990)
- Acetylcysteine inhibits the reaction [Vehicle Emissions analog results in increased expression of NQO1 protein] (PMID 16920990)
- Acetylcysteine inhibits the reaction [[Vehicle Emissions results in increased abundance of Particulate Matter] which results in increased expression of NQO1 mRNA] (PMID 32525552)
- Acetylcysteine inhibits the reaction [[Vehicle Emissions results in increased abundance of Particulate Matter] which results in increased expression of NQO1 protein] (PMID 32525552)
- Acetylcysteine inhibits the reaction [Vehicle Emissions results in increased expression of NQO1 mRNA] (PMID 12730081)
- Ascorbic Acid inhibits the reaction [[Vehicle Emissions results in increased abundance of Particulate Matter] which results in increased expression of NQO1 mRNA] (PMID 32525552)
- EM703 inhibits the reaction [Vehicle Emissions results in increased expression of NQO1 mRNA] (PMID 23291319)
- Erythromycin inhibits the reaction [Vehicle Emissions results in increased expression of NQO1 mRNA] (PMID 23291319)
- oxidized-L-alpha-1-palmitoyl-2-arachidonoyl-sn-glycero-3-phosphorylcholine promotes the reaction [Vehicle Emissions affects the expression of NQO1 mRNA] (PMID 17655762)
- SB 203580 inhibits the reaction [Vehicle Emissions analog results in increased expression of NQO1 mRNA] (PMID 16920990)
- SB 203580 inhibits the reaction [Vehicle Emissions analog results in increased expression of NQO1 protein] (PMID 16920990)
- Vehicle Emissions promotes the reaction [oxidized-L-alpha-1-palmitoyl-2-arachidonoyl-sn-glycero-3-phosphorylcholine affects the expression of NQO1 mRNA] (PMID 17655762)
- [Vehicle Emissions results in increased abundance of Particulate Matter] which results in decreased expression of NQO1 mRNA (PMID 36877189)
- [Vehicle Emissions results in increased abundance of Particulate Matter] which results in increased expression of NQO1 mRNA (PMID 32525552, 38156290)
- [Vehicle Emissions results in increased abundance of Particulate Matter] which results in increased expression of NQO1 protein (PMID 32525552)
- [Vehicle Emissions results in increased abundance of Particulate Matter] which results in increased expression of NRCAM mRNA (PMID 38156290)
- Vehicle Emissions inhibits the reaction [afimoxifene results in increased expression of NRF1 mRNA] (PMID 22105178)
- Vehicle Emissions inhibits the reaction [Estradiol results in increased expression of NRF1 mRNA] (PMID 22105178)
- Vehicle Emissions inhibits the reaction [Raloxifene Hydrochloride results in increased expression of NRF1 mRNA] (PMID 22105178)
- [Vehicle Emissions results in increased abundance of Particulate Matter] which affects the expression of NRP2 mRNA (PMID 36877189)
- [Vehicle Emissions results in increased abundance of Particulate Matter] which results in decreased expression of NRSN2 mRNA (PMID 36877189)
- [Vehicle Emissions results in increased abundance of Particulate Matter] which results in increased expression of NSRP1 mRNA (PMID 36877189)
- [Vehicle Emissions results in increased abundance of Particulate Matter] which results in increased expression of NUBP2 mRNA (PMID 36877189)
- [Vehicle Emissions results in increased abundance of Particulate Matter] which results in decreased expression of NUCB1 mRNA (PMID 36877189)
- [Vehicle Emissions results in increased abundance of Particulate Matter] which results in decreased expression of NUDCD1 mRNA (PMID 36877189)
- [Vehicle Emissions results in increased abundance of Particulate Matter] which affects the expression of NUDT16 mRNA (PMID 36877189)
- [Vehicle Emissions results in increased abundance of Particulate Matter] which results in increased expression of NUMB mRNA (PMID 36877189)
- SOD2 protein inhibits the reaction [Vehicle Emissions affects the localization of OCLN protein] (PMID 21122029)
- [Vehicle Emissions results in increased abundance of Particulate Matter] which results in decreased expression of OCRL mRNA (PMID 36877189)
- [Vehicle Emissions results in increased abundance of Particulate Matter] which results in increased expression of ODF2L mRNA (PMID 36877189)
- [Vehicle Emissions results in increased abundance of Particulate Matter] which results in increased expression of ODR4 mRNA (PMID 36877189)
- [Vehicle Emissions results in increased abundance of Particulate Matter] which results in increased expression of OPA1 mRNA (PMID 36877189)
- [Vehicle Emissions results in increased abundance of Particulate Matter] which affects the expression of OR2B11 mRNA (PMID 29692198)
- [[Vehicle Emissions results in increased abundance of Air Pollutants] which results in increased abundance of Nitrogen Dioxide] which affects the methylation of OR2L13 gene (PMID 38573328)
- oxidized-L-alpha-1-palmitoyl-2-arachidonoyl-sn-glycero-3-phosphorylcholine promotes the reaction [Vehicle Emissions affects the expression of OSBP mRNA] (PMID 17655762)
- Vehicle Emissions promotes the reaction [oxidized-L-alpha-1-palmitoyl-2-arachidonoyl-sn-glycero-3-phosphorylcholine affects the expression of OSBP mRNA] (PMID 17655762)
- [Vehicle Emissions results in increased abundance of Particulate Matter] which results in increased expression of OSBPL2 mRNA (PMID 36877189)
- [Vehicle Emissions results in increased abundance of Particulate Matter] which results in decreased expression of OSBPL5 mRNA (PMID 36877189)
- [Vehicle Emissions results in increased abundance of Particulate Matter] which results in increased expression of OSBPL8 mRNA (PMID 36877189)
- [Vehicle Emissions results in increased abundance of Particulate Matter] which results in increased expression of OSGIN2 mRNA (PMID 36877189)
- [Vehicle Emissions results in increased abundance of Particulate Matter] which results in increased expression of OTUB1 mRNA (PMID 36877189)
- [Vehicle Emissions results in increased abundance of Particulate Matter] which results in decreased expression of P3H2 mRNA (PMID 38156290)
- [Vehicle Emissions results in increased abundance of Particulate Matter] which results in increased expression of P3H4 mRNA (PMID 36877189)
- [Vehicle Emissions results in increased abundance of Particulate Matter] which results in increased expression of PABPC4 mRNA (PMID 36877189)
- [Vehicle Emissions results in increased abundance of Particulate Matter] which results in increased expression of PACSIN2 mRNA (PMID 36877189)
- 2-methyl-2H-pyrazole-3-carboxylic acid (2-methyl-4-o-tolylazophenyl)amide inhibits the reaction [Vehicle Emissions results in decreased expression of PAF1 mRNA] (PMID 28655636)
- [Vehicle Emissions results in increased abundance of Particulate Matter] which results in decreased expression of PAFAH1B1 mRNA (PMID 36877189)
- 2-methyl-2H-pyrazole-3-carboxylic acid (2-methyl-4-o-tolylazophenyl)amide inhibits the reaction [Vehicle Emissions results in decreased expression of PAK4 mRNA] (PMID 28655636)
- [Vehicle Emissions results in increased abundance of Particulate Matter] which affects the expression of PANK2 mRNA (PMID 36877189)
- 2-methyl-2H-pyrazole-3-carboxylic acid (2-methyl-4-o-tolylazophenyl)amide inhibits the reaction [Vehicle Emissions results in increased expression of PANX2 mRNA] (PMID 28655636)
- [Vehicle Emissions results in increased abundance of Particulate Matter] which results in increased expression of PAPLN mRNA (PMID 36877189)
- [Vehicle Emissions results in increased abundance of Particulate Matter] which results in decreased expression of PARD3 mRNA (PMID 36877189)
- [Vehicle Emissions results in increased abundance of Particulate Matter] which results in decreased expression of PARP10 mRNA (PMID 36877189)
- [Vehicle Emissions results in increased abundance of Particulate Matter] which results in increased expression of PATJ mRNA (PMID 36877189)
- 2-methyl-2H-pyrazole-3-carboxylic acid (2-methyl-4-o-tolylazophenyl)amide inhibits the reaction [Vehicle Emissions results in increased expression of PAXIP1-AS2 mRNA] (PMID 28655636)
- [Vehicle Emissions results in increased abundance of Particulate Matter] which results in increased expression of PBRM1 mRNA (PMID 36877189)
- [Vehicle Emissions results in increased abundance of Particulate Matter] which results in decreased expression of PBXIP1 mRNA (PMID 36877189)
- oxidized-L-alpha-1-palmitoyl-2-arachidonoyl-sn-glycero-3-phosphorylcholine promotes the reaction [Vehicle Emissions affects the expression of PCDH1 mRNA] (PMID 17655762)
- Vehicle Emissions promotes the reaction [oxidized-L-alpha-1-palmitoyl-2-arachidonoyl-sn-glycero-3-phosphorylcholine affects the expression of PCDH1 mRNA] (PMID 17655762)
- 2-methyl-2H-pyrazole-3-carboxylic acid (2-methyl-4-o-tolylazophenyl)amide inhibits the reaction [Vehicle Emissions results in increased expression of PCDHA4 mRNA] (PMID 28655636)
- [[Vehicle Emissions results in increased abundance of Particulate Matter] which co-treated with Allergens] results in decreased expression of PCDHGA8 mRNA (PMID 38851342)
- [Vehicle Emissions results in increased abundance of Particulate Matter] which results in decreased expression of PCK2 mRNA (PMID 36877189)
- [Vehicle Emissions results in increased abundance of Particulate Matter] which results in increased expression of PCSK6 mRNA (PMID 36877189)
- [Vehicle Emissions results in increased abundance of Particulate Matter] which results in decreased expression of PCYT1A mRNA (PMID 36877189)
- [Vehicle Emissions results in increased abundance of Particulate Matter] which results in decreased expression of PCYT2 mRNA (PMID 36877189)
- [Vehicle Emissions results in decreased abundance of Particulate Matter] inhibits the reaction [Allergens results in decreased expression of PDE1C mRNA] (PMID 38851342)
- [Vehicle Emissions results in increased abundance of Particulate Matter] inhibits the reaction [Allergens results in increased expression of PDE1C mRNA] (PMID 38851342)
- [Vehicle Emissions results in increased abundance of Particulate Matter] which results in increased expression of PDE4DIP mRNA (PMID 36877189)
- [Vehicle Emissions results in increased abundance of Particulate Matter] which affects the expression of PDE8A mRNA (PMID 36877189)
- Vehicle Emissions inhibits the reaction [PDGFB protein binds to PDGFB protein] (PMID 28189646)
- [[Vehicle Emissions results in increased abundance of Particulate Matter] which co-treated with Allergens] results in increased expression of PDHX mRNA (PMID 38851342)
- oxidized-L-alpha-1-palmitoyl-2-arachidonoyl-sn-glycero-3-phosphorylcholine promotes the reaction [Vehicle Emissions affects the expression of PDLIM1 mRNA] (PMID 17655762)
- Vehicle Emissions promotes the reaction [oxidized-L-alpha-1-palmitoyl-2-arachidonoyl-sn-glycero-3-phosphorylcholine affects the expression of PDLIM1 mRNA] (PMID 17655762)
- [Vehicle Emissions results in increased abundance of Particulate Matter] which results in decreased expression of PDLIM5 mRNA (PMID 36877189)
- [Vehicle Emissions results in increased abundance of Particulate Matter] which results in decreased expression of PDPN mRNA (PMID 36877189)
- [Vehicle Emissions results in increased abundance of Particulate Matter] which results in decreased expression of PES1 mRNA (PMID 36877189)
- [Vehicle Emissions results in increased abundance of Particulate Matter] which results in increased expression of PEX5 mRNA (PMID 36877189)
- oxidized-L-alpha-1-palmitoyl-2-arachidonoyl-sn-glycero-3-phosphorylcholine promotes the reaction [Vehicle Emissions affects the expression of PFDN6 mRNA] (PMID 17655762)
- Vehicle Emissions promotes the reaction [oxidized-L-alpha-1-palmitoyl-2-arachidonoyl-sn-glycero-3-phosphorylcholine affects the expression of PFDN6 mRNA] (PMID 17655762)
- [Vehicle Emissions results in increased abundance of Particulate Matter] which results in decreased expression of PFKFB3 mRNA (PMID 36877189)
- [Vehicle Emissions results in increased abundance of Particulate Matter] which results in increased expression of PFKM mRNA (PMID 36877189)
- [Vehicle Emissions results in increased abundance of Particulate Matter] which results in increased expression of PFN2 mRNA (PMID 36877189)
- [Vehicle Emissions results in increased abundance of Particulate Matter] which results in increased expression of PGAM5 mRNA (PMID 36877189)
- [Vehicle Emissions results in increased abundance of Particulate Matter] which results in increased expression of PGF mRNA (PMID 36877189)
- Vehicle Emissions inhibits the reaction [Progesterone results in increased activity of PGR protein] (PMID 16198674)
- [Vehicle Emissions results in increased abundance of Particulate Matter] which results in increased expression of PHACTR3 mRNA (PMID 38156290)
- 2-methyl-2H-pyrazole-3-carboxylic acid (2-methyl-4-o-tolylazophenyl)amide inhibits the reaction [Vehicle Emissions results in decreased expression of PHETA1 mRNA] (PMID 28655636)
- [Vehicle Emissions results in increased abundance of Particulate Matter] which results in decreased expression of PHF20 mRNA (PMID 36877189)
- [[Vehicle Emissions results in increased abundance of Particulate Matter] which co-treated with Allergens] results in increased expression of PHF20L1 mRNA (PMID 38851342)
- [Vehicle Emissions results in increased abundance of Particulate Matter] which results in decreased expression of PHF6 mRNA (PMID 36877189)
- [Vehicle Emissions results in increased abundance of Particulate Matter] which results in increased expression of PHF8 mRNA (PMID 36877189)
- [Vehicle Emissions results in increased abundance of Particulate Matter] which results in increased expression of PHKA1 mRNA (PMID 36877189)
- [Vehicle Emissions results in increased abundance of Particulate Matter] which results in increased expression of PHTF1 mRNA (PMID 36877189)
- 2-methyl-2H-pyrazole-3-carboxylic acid (2-methyl-4-o-tolylazophenyl)amide inhibits the reaction [Vehicle Emissions results in decreased expression of PHYKPL mRNA] (PMID 28655636)
- 2-methyl-2H-pyrazole-3-carboxylic acid (2-methyl-4-o-tolylazophenyl)amide inhibits the reaction [Vehicle Emissions results in increased expression of PIGA mRNA] (PMID 28655636)
- [Vehicle Emissions results in increased abundance of Particulate Matter] which results in increased expression of PIGN mRNA (PMID 36877189)
- PIGR gene SNP results in increased susceptibility to [Vehicle Emissions results in increased abundance of Air Pollutants] (PMID 28355232)
- 2-methyl-2H-pyrazole-3-carboxylic acid (2-methyl-4-o-tolylazophenyl)amide inhibits the reaction [Vehicle Emissions results in decreased expression of PIGX mRNA] (PMID 28655636)
- [[Vehicle Emissions results in increased abundance of Particulate Matter] which co-treated with Allergens] results in decreased expression of PIGZ mRNA (PMID 38851342)
- [Vehicle Emissions results in increased abundance of Particulate Matter] which results in decreased expression of PIK3C2B mRNA (PMID 36877189)
- [Vehicle Emissions results in increased abundance of Particulate Matter] which results in increased expression of PIK3R1 mRNA (PMID 36877189)
- [[Vehicle Emissions results in increased abundance of Particulate Matter] which co-treated with Allergens] results in decreased expression of PIP mRNA (PMID 38851342)
- [Vehicle Emissions results in increased abundance of Particulate Matter] which results in increased expression of PIP5K1A mRNA (PMID 36877189)
- [Vehicle Emissions results in increased abundance of Particulate Matter] which affects the expression of PITRM1 mRNA (PMID 36877189)
- [[Vehicle Emissions results in increased abundance of Air Pollutants] which results in increased abundance of Nitrogen Dioxide] which affects the methylation of PIWIL2 gene (PMID 38573328)
- [Vehicle Emissions results in increased abundance of Particulate Matter] which results in decreased expression of PKP3 mRNA (PMID 36877189)
- [Vehicle Emissions results in increased abundance of Particulate Matter] which results in increased expression of PLA2G2A mRNA (PMID 30010986)
- Vehicle Emissions promotes the reaction [PLCB3 protein binds to TRPV4 protein] (PMID 21245013)
- [Vehicle Emissions results in increased abundance of Particulate Matter] which results in increased expression of PLD3 mRNA (PMID 36877189)
- [Vehicle Emissions results in increased abundance of Particulate Matter] which affects the expression of PLEKHA5 mRNA (PMID 36877189)
- [Vehicle Emissions results in increased abundance of Particulate Matter] which results in increased expression of PLEKHG2 mRNA (PMID 36877189)
- [Vehicle Emissions results in increased abundance of Particulate Matter] which results in decreased expression of PLEKHG5 mRNA (PMID 36877189)
- [Vehicle Emissions results in increased abundance of Particulate Matter] which results in increased expression of PLIN3 mRNA (PMID 36877189)
- [Vehicle Emissions results in increased abundance of Particulate Matter] which results in decreased expression of PLK2 mRNA (PMID 38156290)
- [Vehicle Emissions results in increased abundance of Particulate Matter] which results in decreased expression of PLPP3 mRNA (PMID 38156290)
- [Vehicle Emissions results in increased abundance of Particulate Matter] which affects the expression of PLS1 mRNA (PMID 36877189)
- oxidized-L-alpha-1-palmitoyl-2-arachidonoyl-sn-glycero-3-phosphorylcholine promotes the reaction [Vehicle Emissions affects the expression of PMAIP1 mRNA] (PMID 17655762)
- Vehicle Emissions promotes the reaction [oxidized-L-alpha-1-palmitoyl-2-arachidonoyl-sn-glycero-3-phosphorylcholine affects the expression of PMAIP1 mRNA] (PMID 17655762)
- [Vehicle Emissions results in increased abundance of Particulate Matter] which results in increased expression of PMEPA1 mRNA (PMID 36877189)
- [Vehicle Emissions results in increased abundance of Particulate Matter] which results in decreased expression of PML mRNA (PMID 36877189)
- [Vehicle Emissions results in increased abundance of Particulate Matter] inhibits the reaction [Allergens results in increased expression of PNMA6A mRNA] (PMID 38851342)
- 2-methyl-2H-pyrazole-3-carboxylic acid (2-methyl-4-o-tolylazophenyl)amide inhibits the reaction [Vehicle Emissions results in decreased expression of PNPLA8 mRNA] (PMID 28655636)
- [[Vehicle Emissions results in increased abundance of Particulate Matter] which co-treated with Allergens] results in increased expression of POF1B mRNA (PMID 38851342)
- [Vehicle Emissions results in increased abundance of Particulate Matter] which results in decreased expression of POLR1B mRNA (PMID 36877189)
- [Vehicle Emissions results in increased abundance of Particulate Matter] which results in increased expression of POLR2B mRNA (PMID 36877189)
- 2-methyl-2H-pyrazole-3-carboxylic acid (2-methyl-4-o-tolylazophenyl)amide inhibits the reaction [Vehicle Emissions results in increased expression of POLR2F mRNA] (PMID 28655636)
- [Vehicle Emissions results in increased abundance of Particulate Matter] which results in decreased expression of POMGNT2 mRNA (PMID 36877189)
- [Vehicle Emissions results in increased abundance of Particulate Matter] which results in decreased expression of POU2F1 mRNA (PMID 36877189)
- [Vehicle Emissions results in increased abundance of Particulate Matter] inhibits the reaction [Oleic Acid results in increased expression of PPARA mRNA] (PMID 31340670)
- [Vehicle Emissions results in increased abundance of Particulate Matter] which results in increased expression of PPFIBP1 mRNA (PMID 36877189)
- [Vehicle Emissions results in increased abundance of Particulate Matter] which results in decreased expression of PPL mRNA (PMID 36877189)
- [Vehicle Emissions results in increased abundance of Particulate Matter] which results in increased expression of PPOX mRNA (PMID 36877189)
- [Vehicle Emissions results in increased abundance of Particulate Matter] which results in increased expression of PPP1R12C mRNA (PMID 36877189)
- [Vehicle Emissions results in increased abundance of Particulate Matter] which affects the expression of PPP1R13B mRNA (PMID 36877189)
- [Vehicle Emissions results in increased abundance of Particulate Matter] which results in increased expression of PPP1R13L mRNA (PMID 36877189)
- oxidized-L-alpha-1-palmitoyl-2-arachidonoyl-sn-glycero-3-phosphorylcholine promotes the reaction [Vehicle Emissions affects the expression of PPP1R15A mRNA] (PMID 17655762)
- Vehicle Emissions promotes the reaction [oxidized-L-alpha-1-palmitoyl-2-arachidonoyl-sn-glycero-3-phosphorylcholine affects the expression of PPP1R15A mRNA] (PMID 17655762)
- [Vehicle Emissions results in increased abundance of Particulate Matter] which results in increased expression of PPP1R3C mRNA (PMID 36877189)
